FAM190B: innate immunity interactions
Curated in InnateDB. Organism: Homo sapiens.

- APP physically associates with FAM190B (CCSER2) (physical association). protein array, PMID 21832049
- APP physically associates with FAM190B (physical association). protein array, PMID 21832049